Caption: Targeting the MAPK pathway in colorectal cancer. Druggable receptors and intracellular signaling components of the pathway are depicted. Drugs targeting the pathway discussed in the text are highlighted.T-DM1, trastuzumab emtansine; T-DXd, trastuzumab deruxtecan.
Paper: Precision medicine for metastatic colorectal cancer in clinical practice. Julian E. Riedesser, et al. Ther Adv Med Oncol. 2022;14:17588359211072703. PMC8882813, F2
Pathway figure: Precision medicine for metastatic colorectal cancer in clinical practice
